# Threonine--tRNA ligase, mitochondrial (Threonyl-tRNA synthetase 2, mitochondrial, TARS2, UniProt F1MX06)

Organism: not recorded
Copies in the complex: 2

## Reactions catalysed
Adenosine triphosphate + L-Threonine + tRNA(Thr) => Adenosine monophosphate + Pyrophosphate + L-Threonyl-tRNA(Thr)